Pathway figure: Schematic illustration of the pathway of autophagy induction by rapamycin in cardiomyocytes
Paper: Rapamycin Inhibits Cardiac Hypertrophy by Promoting Autophagy via the MEK/ERK/Beclin-1 Pathway. Jun Gu, et al. Front Physiol. 2016;7:104. PMC4796007, F8
Possible Homo sapiens genes, matched automatically to the figure's text: MAP2K1, MAPK1, PMAIP1, MAP2K2, MAPK3, MCL1

Caption: Schematic illustration of the pathway of autophagy induction by rapamycin in cardiomyocytes. Rapamycin treatment activates the MEK/ERK signaling pathway, promoting the expression of Beclin-1 and Noxa. Noxa suppressed the inhibitory effect of Mcl-1 on Beclin-1 resulting in the induction of autophagy.
